1-(carboxymethylthio)tetradecane
Homo sapiens, Comparative Toxicogenomics Database, MeSH C062078

1-(carboxymethylthio)tetradecane results in decreased expression of mRNA:
- APOA1 (PMID 7983038)

Interactions in context:
- 1-(carboxymethylthio)tetradecane binds to and results in increased activity of PPARB protein (PMID 16731579)
